Pathway: L-methionine biosynthesis via de novo pathway
Organism: Aeropyrum pernix (strain ATCC 700893 / DSM 11879 / JCM 9820 / NBRC 100138 / K1)

Class: Amino-acid biosynthesis

Member: Methionine synthase, gene metE (APE_2048), UniProt Q9YA91, EC 2.1.1.-
  Cofactors: Zn(2+)
  Function: Catalyzes the transfer of a methyl group to L-homocysteine resulting in methionine formation. The physiological methyl donor is unknown.
  Evidence for the pathway: by sequence model
